Type: protein
Organism: Homo sapiens

Targets:
1. [this protein] down-regulates NME1 by binding. PMID 12628186
2. [this protein] down-regulates PPP2CA by binding. PMID 21806989
3. [this protein] down-regulates PPP2CB by binding. PMID 21806989

Regulator: SET
Identifier: Q01105
Protein name: Protein SET